MNXR110697: sulfoacetaldehyde:NAD+ oxidoreductase

Reaction: NADH + sulfoacetate + 2 H(+) = sulfoacetaldehyde + NAD(+) + H2O
Mass and charge balanced.
Compounds:
- NADH (MNXM10; chebi:57945), C21H27N7O14P2, charge -2, SMILES NC(=O)C1=CN([C@@H]2O[C@H](COP(=O)([O-])OP(=O)([O-])OC[C@H]3O[C@@H](N4C=NC5=C4N=CN=C5N)[C@H](O)[C@@H]3O)[C@@H](O)[C@H]2O)C=CC1
- sulfoacetate (MNXM1949; chebi:58824), C2H2O5S, charge -2, SMILES O=C([O-])CS(=O)(=O)[O-]
- H(+) (MNXM1; mnx:PROTON), H, charge 1, SMILES [H+]
- sulfoacetaldehyde (MNXM434; chebi:58246), C2H3O4S, charge -1, SMILES O=CCS(=O)(=O)[O-]
- NAD(+) (MNXM8; chebi:57540), C21H26N7O14P2, charge -1, SMILES NC(=O)C1=CC=C[N+]([C@@H]2O[C@H](COP(=O)([O-])OP(=O)([O-])OC[C@H]3O[C@@H](N4C=NC5=C4N=CN=C5N)[C@H](O)[C@@H]3O)[C@@H](O)[C@H]2O)=C1
- H2O (WATER; mnx:WATER), H2O, charge 0, SMILES [H]O[H]
EC numbers: 1.2.1.73 (sulfoacetaldehyde dehydrogenase)

The same reaction in each source database:
- KEGG R06980 (sulfoacetaldehyde:NAD+ oxidoreductase): Sulfoacetaldehyde + NAD+ + H2O <=> Sulfoacetate + NADH + H+
- MetaCyc RXN-9592: sulfoacetaldehyde + H2O + NAD+ => sulfoacetate + NADH + 2 H+
- Rhea 25637: sulfoacetaldehyde + NAD(+) + H2O = sulfoacetate + NADH + 2 H(+)
- ModelSEED rxn04789 (sulfoacetaldehyde:NAD+ oxidoreductase; 2-sulfoacetaldehyde:NAD+ oxidoreductase; R06980; SafD; sulfoacetaldehyde dehydrogenase): H2O + NAD + Sulfoacetaldehyde = NADH + 2 H+ + Sulfoacetate
